Pathway figure: Proposed pyoluteorin biosynthetic pathway in cells of strain AD133
Paper: Deciphering of a bioactive molecule with a three-domain inhibitory activity from a halophilic bacterium Arhodomonas sp. AD133. Shilong Shao, et al. BMC Microbiol. 2026;26(NA). PMC13192219, F10
Automatic matches of the figure's words to Homo sapiens gene names (unchecked): XYLB, GPI, G6PD

Caption: Proposed pyoluteorin biosynthetic pathway in cells of strain AD133. Multiple carbon substrates (xylose, glucose, fructose, sorbitol, sucrose, maltose, glycerol, and acetate) were metabolized via core pathways including glycolysis, pentose phosphate pathway, ultimately converted to pyoluteorin. Abbreviations: ED (Entner-Doudoroff pathway), EMP (Embden-Meyerhof-Parnas pathway), PPP (Pentose phosphate pathway), XylA (xylose isomerase), XylB (Xylulokinase), XylD (xylonic acid dehydratase), XylX (2-keto-3-deoxyxylonate dehydratase), XylI (xylose isomerase), G6PD (Glucose-6-Phosphate Dehydrogenase), KDPG (2-Keto-3-Deoxy-6-Phosphogluconate), GPI (Glucose-6-Phosphate Isomerase), ALDO (Fructose-1,6-Bisphosphate Aldolase), FPF (Fructose-6-Phosphate Phosphofructokinase), SDH (Sorbitol Dehydrogenase), PTS (Phosphoenolpyruvate-dependent phosphotransferase system), GPDH (Glycerol-3-Phosphate Dehydrogenase), ACS (Acetyl-CoA Synthetase), GDH (Glutamate Dehydrogenase), KS (Ketosynthase), AT (Acyltransferase) and ACP (Acyl Carrier Protein)
